MNXR168663: reaction in the MetaNetX namespace

Reaction: (9Z)-octadecenoate (MNXM1364393) + N-(9Z-octadecenoyl)-sn-glycero-3-phosphoethanolamine (MNXM146180) + H(+) (MNXM1) = N,1-di-(9Z-octadecenoyl)-sn-glycero-3-phosphoethanolamine (MNXM146774) + H2O (WATER)
Mass and charge balanced.
Compounds:
- (9Z)-octadecenoate (MNXM1364393; chebi:30823), C18H33O2, charge -1, SMILES CCCCCCCC/C=C\CCCCCCCC(=O)[O-]
- N-(9Z-octadecenoyl)-sn-glycero-3-phosphoethanolamine (MNXM146180; chebi:85229), C23H45NO7P, charge -1, SMILES CCCCCCCC/C=C\CCCCCCCC(=O)NCCOP(=O)([O-])OC[C@H](O)CO
- H(+) (MNXM1; mnx:PROTON), H, charge 1, SMILES [H+]
- N,1-di-(9Z-octadecenoyl)-sn-glycero-3-phosphoethanolamine (MNXM146774; chebi:85222), C41H77NO8P, charge -1, SMILES CCCCCCCC/C=C\CCCCCCCC(=O)NCCOP(=O)([O-])OC[C@H](O)COC(=O)CCCCCCC/C=C\CCCCCCCC
- H2O (WATER; mnx:WATER), H2O, charge 0, SMILES [H]O[H]

The same reaction in each source database:
- Rhea 45396: N,1-di-(9Z-octadecenoyl)-sn-glycero-3-phosphoethanolamine + H2O = N-(9Z-octadecenoyl)-sn-glycero-3-phosphoethanolamine + (9Z)-octadecenoate + H(+)
